Organism: Bos taurus
Type: enzyme
General function: Nucleotide transport and metabolism
Specific function: Accessory subunit of the mitochondrial membrane respiratory chain NADH dehydrogenase (Complex I), that is believed not to be involved in catalysis. Complex I functions in the transfer of electrons from NADH to the respiratory chain. The immediate electron acceptor for the enzyme is believed to be ubiquinone.

## Associated metabolites
FAD

Protein: NADH dehydrogenase [ubiquinone] 1 alpha subcomplex subunit 10, mitochondrial (gene NDUFA10, UniProt P34942, BMDBP00872)